Curated chemical-gene interactions, Comparative Toxicogenomics Database
Organism: Euphlyctis cyanophlyctis

The compound results in decreased activity of protein:
- ACHE, CHAT (PMID 1459649)

Compound: Permethrin (MeSH D026023)
